Possible Homo sapiens genes, matched automatically to the figure's text: C3, SLPI, CD4, TH

Caption: Immunopathology of Trichomoniasis (TV). T. vaginalis through unknown ligand lead to immune response generation by pattern recognition receptors (PRRs including TLR2, TLR4, and TLR9) via p38 MAPK signaling pathway, consequently leading to IL-8 and TNF-α release from vaginal epithelium. Independent of this, Galectin-1 and Galectin-3 expressed by vaginal epithelial cells recognize T. vaginalis LPG, wherein Galectin-3 accounts for pro-inflammatory cytokines (IL-8 and MIP-3α) release. The pro-inflammatory cytokines promote recruitment and migration of immune cells, with predominant accumulation of neutrophils. The neutrophils achieve T. vaginalis killing either by phagocytosis or by novel mechanism i.e. taking T. vaginalis “bites” prior to parasite death, using trogocytosis. T. vaginalis also leads to the activation of complement system, encouraging killing through neutrophil-mediated phagocytosis. Phagocytosis involves reactive oxygen species (ROS) production that further regulates all stages of inflammation. The phagocytised pathogenic components activate NLRP3 inflammasome, which further link innate with adaptive immunity, promoting adaptive CD4+ T cells response. The different subsets of Th cells trigger cytokines that collectively lead to the activation and migration of effectors cells promoting extreme vaginal inflammation, along with differentiation of B cells into T. vaginalis-specific antibody producing plasma B cells.
Paper: Immunopathology of Recurrent Vulvovaginal Infections: New Aspects and Research Directions. Namarta Kalia, et al. Front Immunol. 2019;10:2034. PMC6722227, F3
Pathway figure: Immunopathology of Trichomoniasis (TV)
